YWHAH: innate immunity interactions
Curated in InnateDB. Organism: Homo sapiens.

- Complex of 12 interactors (physical association). anti tag coimmunoprecipitation, epithelial cell, embryonic kidney cell line, PMID 21903422
- Complex of 18 interactors (physical association). pull down, epithelial cell, embryonic kidney cell line, PMID 21827211
- Mefv interacts with YWHAH (physical association). anti tag coimmunoprecipitation, epithelial cell, embryonic kidney cell line, PMID 27482109
- NFKBIA physically interacts with YWHAH (physical interaction). gst pull down, kidney cell line, PMID 16931600
- YWHAH interacts with CDKN1B (physical association). anti tag coimmunoprecipitation, kidney cell line, PMID 12042314; anti tag coimmunoprecipitation, kidney cell line, PMID 14504289
- YWHAH interacts with EGR1 (physical association; YWHAH dna). chromatin immunoprecipitation array, monocyte, peripheral blood, PMID 19374776
- YWHAH interacts with MAP3K6 (physical association). affinity chromatography technology, fibroblast, kidney cell line, PMID 19935702
- YWHAH physically interacts with Ksr1 (physical interaction). pull down, embryonic kidney cell line, PMID 18426801
- YWHAH physically interacts with NEK1 (physical interaction). two hybrid, PMID 14690447
- YWHAH physically interacts with RELA (physical interaction). gst pull down, kidney cell line, PMID 16931600
- YWHAH physically interacts with SFTPA2 (physical interaction; SFTPA2 rna). solid phase assay, PMID 26001776